Reaction: beta-D-fructose 6-phosphate = D-arabino-hex-3-ulose 6-phosphate
Mass and charge balanced.

The same reaction in each source database:
- KEGG: D-arabino-Hex-3-ulose 6-phosphate <=> D-Fructose 6-phosphate
- KEGG: D-arabino-Hex-3-ulose 6-phosphate <=> beta-D-Fructose 6-phosphate
- MetaCyc: hexulose 6-phosphate <=> beta-D-fructofuranose 6-phosphate
- Rhea: D-arabino-hex-3-ulose 6-phosphate = beta-D-fructose 6-phosphate
- ModelSEED: D-arabino-6-Phospho-hex-3-ulose = D-fructose-6-phosphate
- ModelSEED: D-arabino-6-Phospho-hex-3-ulose = beta-D-Fructose 6-phosphate

Names: D-arabino-hex-3-ulose-6-phosphate isomerase; R05339; 3-hexulose-6-phosphate isomerase; 6-phospho-3-hexuloisomerase; 6-phospho-3-hexulose isomerase; PHI; R09780; YckF; phospho-3-hexuloisomerase
EC numbers: 5.3.1.27 (6-phospho-3-hexuloisomerase)
Source identifiers: KEGG R05339, KEGG R09780, MetaCyc R12-RXN, Rhea 25900, ModelSEED rxn03644, ModelSEED rxn16622
MetaNetX MNXR109496
